Curated chemical-gene interactions, Comparative Toxicogenomics Database
Organism: Drosophila melanogaster

Interactions in context:
- MDR65 mRNA results in decreased susceptibility to the compound (PMID 28803989)
- NACP60E protein affects the reaction [PARA protein mutant form results in decreased susceptibility to the compound] (PMID 25687544)
- PARA protein mutant form results in decreased susceptibility to the compound (PMID 25687544)

Compound: decamethrin (MeSH C017180)
